A drug

Properties:
  Formula: (C17H18N3O3S)2. 2H2O. Mg
  Exact mass: 748.2199
  Mol weight: 749.16

Efficacy:
  Antisecretory (gastric acid), Anti-ulcerative, Proton pump inhibitor

Diseases:
  Gastroesophageal reflux disease
  Gastric ulcer
  H. pylori eradication
  Zollinger-Ellison syndrome

Targets:
  ATP4

Pathways of the targets:
  Collecting duct acid secretion (hsa04966)
  Gastric acid secretion (hsa04971)

Metabolism:
  Enzyme: CYP2C19; CYP3A4

Class:
  Gastrointestinal agent
  DG01975  Agents for peptic ulcer
  DG01646  Proton pump inhibitor (PPI)
  Metabolizing enzyme substrate
  DG01639  CYP2C19 substrate
  DG01633  CYP3A/CYP3A4 substrate
  DG02913  CYP3A4 substrate

This drug is Esomeprazole magnesium dihydrate.
KEGG drug D11114

Products:
  ESOMEPRAZOLE (Macleods Pharmaceuticals Limited), ESOMEPRAZOLE MAGNESIUM (A-S Medication Solutions), ESOMEPRAZOLE MAGNESIUM (A-S Medication Solutions), ESOMEPRAZOLE MAGNESIUM (Advanced Rx Pharmacy of Tennessee), ESOMEPRAZOLE MAGNESIUM (Ascend Laboratories), ESOMEPRAZOLE MAGNESIUM (Aurobindo Pharma Limited), ESOMEPRAZOLE MAGNESIUM (Bryant Ranch Prepack), ESOMEPRAZOLE MAGNESIUM (Bryant Ranch Prepack), ESOMEPRAZOLE MAGNESIUM (Bryant Ranch Prepack), ESOMEPRAZOLE MAGNESIUM (Bryant Ranch Prepack), ESOMEPRAZOLE MAGNESIUM (Cipla USA), ESOMEPRAZOLE MAGNESIUM (Cipla USA), ESOMEPRAZOLE MAGNESIUM (Cipla USA), ESOMEPRAZOLE MAGNESIUM (Glenmark Pharmaceuticals), ESOMEPRAZOLE MAGNESIUM (Lannett Company), ESOMEPRAZOLE MAGNESIUM (PD-Rx Pharmaceuticals), ESOMEPRAZOLE MAGNESIUM (Zydus Lifesciences Limited), ESOMEPRAZOLE MAGNESIUM (Zydus Lifesciences Limited), ESOMEPRAZOLE MAGNESIUM (Zydus Pharmaceuticals USA), ESOMEPRAZOLE MAGNESIUM (Zydus Pharmaceuticals USA)

Classification:
  Anatomical Therapeutic Chemical (ATC) classification > A ALIMENTARY TRACT AND METABOLISM > A02 DRUGS FOR ACID RELATED DISORDERS > A02B DRUGS FOR PEPTIC ULCER AND GASTRO-OESOPHAGEAL REFLUX DISEASE (GORD) > A02BC Proton pump inhibitors > A02BC05 Esomeprazole
  USP drug classification > Gastrointestinal Agents > Proton Pump Inhibitors > Esomeprazole
  Drug groups > Gastrointestinal agent > DG01975  Agents for peptic ulcer > DG01646  Proton pump inhibitor (PPI) > DG00023  Esomeprazole
  Drug groups > Metabolizing enzyme substrate > DG01639  CYP2C19 substrate > DG00023  Esomeprazole
  Drug groups > Metabolizing enzyme substrate > DG01633  CYP3A/CYP3A4 substrate > DG02913  CYP3A4 substrate > DG00023  Esomeprazole
  Drug classes > Gastrointestinal agent > DG01646  Proton pump inhibitor (PPI)
  Target-based classification of drugs > Enzymes > Hydrolases (EC3) > ATPase > ATP4
  Drug metabolizing enzymes and transporters [br08309.html] > Drug metabolizing enzymes

Comment:
  Benzimidazole derivative
  ATC code: A02BC05
  Chemical structure group: DG00023
  Product (DG00023): D01984<JP/US> D04056<US> D10120<US> D11114<US>
  Product (mixture): D11576<US>

Cross-references:
  CAS: 217087-10-0
  PubChem: 376219038
